Reaction: 2-oxoglutarate + Enzyme N6-(lipoyl)lysine = CO2 + [Dihydrolipoyllysine-residue succinyltransferase] S-succinyldihydrolipoyllysine
Not balanced or not checked.

The same reaction in each source database:
- ModelSEED: 2-Oxoglutarate + H+ + Enzyme N6-(lipoyl)lysine = CO2 + [Dihydrolipoyllysine-residue succinyltransferase] S-succinyldihydrolipoyllysine

Names: 2-oxoglutarate:[dihydrolipoyllysine-residue succinyltransferase]-lipoyllysine 2-oxidoreductase (decarboxylating, acceptor-succinylating)

Source identifiers: ModelSEED rxn39307
MetaNetX MNXR182881
